biosynthesis of corticosteroids

Organism: Mus musculus
Source: MouseCyc (gene list; steps from MetaCyc)

Identifier: PWY3DJ-4

Genes (7): Cyp11a1, Fdx1, Hsd3b1, Hsd3b3, Cyp21a1, Cyp11b1, H6pd
